EC 2.7.7.23: UDP-N-acetylglucosamine diphosphorylase (BRENDA) (part 4 of 8)
Reaction: UTP + N-acetyl-alpha-D-glucosamine 1-phosphate = diphosphate + UDP-N-acetyl-alpha-D-glucosamine

KM:
- Km values are 3.54 microM/l, 13.9 microM/l, 4.22 microM/l, 13.3 microM/l for isoforms MP I, MP II, MP III, MP IV, respcetively; Moniliophthora perniciosa [Santos Jr. 2011]
- Michaelis-Menten kinetics; Mycobacterium tuberculosis [Rani 2015, Tran 2013]
- kinetics of wild-type and mutant enzymes for Glc-1-P UTase activities, overview; Sulfurisphaera tokodaii [Honda 2017b]
- the UAP enzyme kinetics display a strictly ordered bi.bi mechanism; Trypanosoma brucei [Urbaniak 2013]
- 0.0017 mM for UTP (pH 7.5, 80°C); Sulfurisphaera tokodaii [Zhang 2007a, Zhang 2007b]
- 0.008 mM for N-acetyl-alpha-D-glucosamine 1-phosphate (pH 7.5, 80°C); Sulfurisphaera tokodaii [Zhang 2007a, Zhang 2007b]
- 0.008 mM for UTP (pH 7.5, 30°C); Mycobacterium tuberculosis [Craggs 2018]
- 0.011 mM for N-acetyl-D-glucosamine 1-phosphate (R116A mutant, 30°C, pH 8.3); Saccharomyces cerevisiae [Mio 1998]
- 0.012 mM for N-acetyl-D-glucosamine 1-phosphate (P122A mutant, 30°C, pH 8.3); Saccharomyces cerevisiae [Mio 1998]
- 0.014 mM for N-acetyl-D-glucosamine 1-phosphate (wild type enzyme, 30°C, pH 8.3); Saccharomyces cerevisiae [Mio 1998]
- 0.015 mM for N-acetyl-D-glucosamine 1-phosphate (T115A mutant, 30°C, pH 8.3); Saccharomyces cerevisiae [Mio 1998]
- 0.016 mM for diphosphate (pH 7.5, 80°C); Sulfurisphaera tokodaii [Zhang 2007a, Zhang 2007b]
- 0.016 mM for UDP-N-acetyl-alpha-D-glucosamine (pH 7.5, 80°C); Sulfurisphaera tokodaii [Zhang 2007a, Zhang 2007b]
- 0.018 mM for N-acetyl-D-glucosamine 1-phosphate (K123A mutant, 30°C, pH 8.3); Saccharomyces cerevisiae [Mio 1998]
- 0.019 mM for N-acetyl-D-glucosamine 1-phosphate (G114A mutant, 30°C, pH 8.3); Saccharomyces cerevisiae [Mio 1998]
- 0.024 mM for UTP (pH 7.5, 37°C); Mycobacterium tuberculosis [Zhou 2011]
- 0.029 mM for N-acetyl-D-glucosamine 1-phosphate (L117A mutant, 30°C, pH 8.3); Saccharomyces cerevisiae [Mio 1998]
- 0.03 mM for N-acetyl-alpha-D-glucosamine 1-phosphate (pH 7.5, 30°C); Mycobacterium tuberculosis [Craggs 2018]
- 0.03 mM for N-acetyl-alpha-D-glucosamine 1-phosphate (purified recombinant native enzyme, pH 7.5, 37°C); Giardia intestinalis [Mok 2005b]
- 0.03 mM for UTP (pH 7.5, 37°C, recombinant enzyme); Mycobacterium tuberculosis [Rani 2015]
- 0.034 mM for N-acetyl-D-glucosamine 1-phosphate (G111A mutant, 30°C, pH 8.3); Saccharomyces cerevisiae [Mio 1998]
- 0.038 mM for UTP (Mg-UTP, purified recombinant native enzyme, pH 7.5, 37°C); Giardia intestinalis [Mok 2005b]
- 0.041 mM for N-acetyl-alpha-D-glucosamine 1-phosphate (pH 7.5, 37°C, recombinant enzyme); Mycobacterium tuberculosis [Rani 2015]
- 0.044 mM for N-acetyl-D-glucosamine 1-phosphate (pH 7.5, 37°C); Mycobacterium tuberculosis [Zhou 2011]
- 0.061 mM for N-acetyl-alpha-D-glucosamine 1-phosphate (pH 8.2, 37°C, recombinant His6-tagged enzyme); Yersinia pseudotuberculosis [Patin 2015]
- 0.065 mM for UDP-N-acetyl-D-glucosamine (pH 7.6, 37°C); Arabidopsis thaliana [Yang 2010]
- 0.068 mM for N-acetyl-alpha-D-glucosamine 1-phosphate (wild-type ST0452, pH 7.5, 80°C); Sulfurisphaera tokodaii [Honda 2017b]
- 0.068 mM for N-acetyl-alpha-D-glucosamine 1-phosphate (wild-type enzyme, pH 7.5, 80°C); Sulfurisphaera tokodaii [Honda 2017a, Honda 2017b]
- 0.07 mM for N-acetyl-D-glucosamine 1-phosphate (pH 8.2, 37°C); Escherichia coli [Mengin-Lecreulx 1994]
- 0.095 mM for UTP (pH 8.2, 37°C, recombinant His6-tagged enzyme); Yersinia pseudotuberculosis [Patin 2015]
- 0.097 mM for N-acetyl-alpha-D-glucosamine 1-phosphate (mutant Y97M, pH 7.5, 80°C); Sulfurisphaera tokodaii [Honda 2017b]
- 0.097 mM for N-acetyl-alpha-D-glucosamine 1-phosphate (mutant enzyme Y97M, pH 7.5, 80°C); Sulfurisphaera tokodaii [Honda 2017a, Honda 2017b]
- 0.1 mM for UTP (pH 8.2, 37°C); Escherichia coli [Mengin-Lecreulx 1994]
- 0.124 mM for N-acetyl-D-glucosamine 1-phosphate (G112A mutant, 30°C, pH 8.3); Saccharomyces cerevisiae [Mio 1998]
- 0.147 mM for N-acetyl-alpha-D-glucosamine 1-phosphate (mutant Y97N, pH 7.5, 80°C); Sulfurisphaera tokodaii [Honda 2017b]
- 0.147 mM for N-acetyl-alpha-D-glucosamine 1-phosphate (mutant enzyme Y97N, pH 7.5, 80°C); Sulfurisphaera tokodaii [Honda 2017a, Honda 2017b]
- 0.18 mM for N-acetyl-D-glucosamine 1-phosphate (pH 7.6, 37°C); Arabidopsis thaliana [Yang 2010]
- 0.203 mM for UTP (pH 7.6, 37°C); Arabidopsis thaliana [Yang 2010]
- 0.219 mM for UDP-N-acetyl-D-glucosamine (pH 7.6, 37°C); Arabidopsis thaliana [Yang 2010]
- 0.23 mM for UDP-N-acetyl-D-glucosamine (pH 8.5, 37°C, 5 mM diphosphate); Sus scrofa [Szumilo 1996]
- 0.29 mM for N-acetyl-D-glucosamine 1-phosphate (pH 7.5, 37°C, 5 mM UTP); Sus scrofa [Szumilo 1996]
- 0.296 mM for UTP (pH 7.6, 37°C); Arabidopsis thaliana [Yang 2010]
- 0.337 mM for N-acetyl-D-glucosamine 1-phosphate (pH 7.6, 37°C); Arabidopsis thaliana [Yang 2010]
- 0.36 mM for UDP-N-acetyl-D-glucosamine (pH 7.4, 37°C); Ovis aries [Pattabiraman 1961]
- 0.38 mM for N-acetyl-alpha-D-galactosamine 1-phosphate (AGX1, 37°C, pH 7.5); Homo sapiens [Wang-Gillam 1998]
- 0.4 mM for UDP-N-acetyl-D-glucosamine (30°C); Giardia intestinalis [Bulik 1998]
- 0.42 mM for UTP (pH 7.5, 37°C, 10 mM N-acetyl-D-glucose 1-phosphate); Sus scrofa [Szumilo 1996]
- 0.57 mM for diphosphate (30°C); Giardia intestinalis [Bulik 1998]
- 0.7 mM for UDP-N-acetyl-D-glucosamine (AGX1, pH 8.5, 37°C); Homo sapiens [Wang-Gillam 2000]
- 0.79 mM for diphosphate (pH 7.4, 37°C); Ovis aries [Pattabiraman 1961]
- 0.8 mM for UDP-N-acetyl-D-glucosamine (P220A, Y227A, R115A mutants, pH 8.5, 37°C); Homo sapiens [Wang-Gillam 2000]
- 0.808 mM for UDP-N-acetyl-D-galactosamine (pH 7.6, 37°C); Arabidopsis thaliana [Yang 2010]
- 0.861 mM for N-acetyl-alpha-D-glucosamine 1-phosphate (mutant Y97V, pH 7.5, 80°C); Sulfurisphaera tokodaii [Honda 2017b]
- 0.861 mM for N-acetyl-alpha-D-glucosamine 1-phosphate (mutant enzyme Y97V, pH 7.5, 80°C); Sulfurisphaera tokodaii [Honda 2017a, Honda 2017b]
- 1.1 mM for N-acetyl-alpha-D-galactosamine 1-phosphate (pH 7.5, 37°C, 5 mM UTP); Sus scrofa [Szumilo 1996]
- 1.21 mM for UTP (30°C); Giardia intestinalis [Bulik 1998]
- 1.3 mM for N-acetyl-alpha-D-galactosamine 1-phosphate (AGX2, 37°C, pH 7.5); Homo sapiens [Wang-Gillam 1998]
- 2.2 mM for UDP-N-acetyl-D-galactosamine (pH 8.5, 37°C, 5 mM diphosphate); Sus scrofa [Szumilo 1996]
- 2.2 mM for UDP-N-acetyl-D-glucosamine (G224A mutants, pH 8.5, 37°C); Homo sapiens [Wang-Gillam 2000]
- 2.2 mM for UDP-N-acetyl-D-glucosamine (pH 7.5, 30°C); Neurospora crassa [Yamamoto 1979]
- 2.25 mM for N-acetyl-D-glucosamine 1-phosphate (30°C); Giardia intestinalis [Bulik 1998]
- 2.768 mM for UDP-N-acetyl-D-galactosamine (pH 7.6, 37°C); Arabidopsis thaliana [Yang 2010]
- 5 mM for diphosphate (pH 7.5, 30°C); Saccharomyces cerevisiae [Yamamoto 1976]
- 5.4 mM for diphosphate (pH 7.5, 30°C); Neurospora crassa [Yamamoto 1979]
- 5.8 mM for D-glucose 1-phosphate (pH 7.5, 37°C, 5 mM UTP); Sus scrofa [Szumilo 1996]
- 6.1 mM for UDP-N-acetyl-D-glucosamine (pH 7.5, 30°C); Saccharomyces cerevisiae [Yamamoto 1976]
- 6.3 mM for UDP-D-glucose (pH 8.5, 37°C, 5 mM diphosphate); Sus scrofa [Szumilo 1996]

kcat:
- 0.015 s-1 for N-acetyl-D-glucosamine 1-phosphate (R116A mutant, 30°C, pH 8.3); Saccharomyces cerevisiae [Mio 1998]
- 0.0177 s-1 for N-acetyl-D-glucosamine 1-phosphate (G112A mutant, 30°C, pH 8.3); Saccharomyces cerevisiae [Mio 1998]
- 0.0848 s-1 for N-acetyl-D-glucosamine 1-phosphate (K123A mutant, 30°C, pH 8.3); Saccharomyces cerevisiae [Mio 1998]
- 0.1 s-1 for N-acetyl-D-glucosamine 1-phosphate (purified del227 enzyme, pH 7.4); Escherichia coli [Pompeo 2001]
- 0.2 s-1 for N-acetyl-D-glucosamine 1-phosphate (purified del233 enzyme, pH 7.4); Escherichia coli [Pompeo 2001]
- 0.25 s-1 for N-acetyl-D-glucosamine 1-phosphate (purified del78 enzyme, pH 7.4); Escherichia coli [Pompeo 2001]
- 0.35 s-1 for N-acetyl-D-glucosamine 1-phosphate (purified del130 enzyme, pH 7.4); Escherichia coli [Pompeo 2001]
- 0.75 s-1 for UTP (pH 8.2, 37°C, recombinant His6-tagged enzyme); Yersinia pseudotuberculosis [Patin 2015]
- 0.95 s-1 for N-acetyl-alpha-D-glucosamine 1-phosphate (pH 8.2, 37°C, recombinant His6-tagged enzyme); Yersinia pseudotuberculosis [Patin 2015]
- 1.33 s-1 for N-acetyl-D-glucosamine 1-phosphate (G111A mutant, 30°C, pH 8.3); Saccharomyces cerevisiae [Mio 1998]
- 10.9 s-1 for N-acetyl-alpha-D-glucosamine 1-phosphate (mutant Y97M, pH 7.5, 80°C); Sulfurisphaera tokodaii [Honda 2017b]
- 10.9 s-1 for N-acetyl-alpha-D-glucosamine 1-phosphate (mutant enzyme Y97M, pH 7.5, 80°C); Sulfurisphaera tokodaii [Honda 2017a, Honda 2017b]
- 100 s-1 for N-acetyl-alpha-D-glucosamine 1-phosphate (pH 7.5, 30°C); Mycobacterium tuberculosis [Craggs 2018]
- 120 s-1 for UTP (pH 7.5, 30°C); Mycobacterium tuberculosis [Craggs 2018]
- 140 s-1 for N-acetyl-D-glucosamine 1-phosphate (purified Tr331 enzyme, pH 7.4); Escherichia coli [Pompeo 2001]
- 15.4 s-1 for N-acetyl-D-glucosamine 1-phosphate (wild type enzyme, 30°C, pH 8.3); Saccharomyces cerevisiae [Mio 1998]
- 2.27 s-1 for N-acetyl-D-glucosamine 1-phosphate (L117A mutant, 30°C, pH 8.3); Saccharomyces cerevisiae [Mio 1998]
- 2.54 s-1 for N-acetyl-alpha-D-glucosamine 1-phosphate (pH 7.5, 80°C); Sulfurisphaera tokodaii [Zhang 2007a, Zhang 2007b]
- 3.04 s-1 for UTP (pH 7.5, 37°C); Mycobacterium tuberculosis [Zhou 2011]
- 3.53 s-1 for UTP (pH 7.5, 80°C); Sulfurisphaera tokodaii [Zhang 2007a, Zhang 2007b]
- 330 s-1 for N-acetyl-D-glucosamine 1-phosphate (purified full length enzyme, pH 7.4); Escherichia coli [Pompeo 2001]
- 4.4 s-1 for N-acetyl-D-glucosamine 1-phosphate (P122A mutant, 30°C, pH 8.3); Saccharomyces cerevisiae [Mio 1998]
- 44.3 s-1 for UDP-N-acetyl-D-glucosamine; Escherichia coli [De Luca 1996]
- 48.95 s-1 for N-acetyl-alpha-D-glucosamine 1-phosphate (mutant Y97V, pH 7.5, 80°C); Sulfurisphaera tokodaii [Honda 2017b]
- 48.95 s-1 for N-acetyl-alpha-D-glucosamine 1-phosphate (mutant enzyme Y97V, pH 7.5, 80°C); Sulfurisphaera tokodaii [Honda 2017a, Honda 2017b]
- 49.75 s-1 for N-acetyl-alpha-D-glucosamine 1-phosphate (mutant Y97N, pH 7.5, 80°C); Sulfurisphaera tokodaii [Honda 2017b]
- 49.75 s-1 for N-acetyl-alpha-D-glucosamine 1-phosphate (mutant enzyme Y97N, pH 7.5, 80°C); Sulfurisphaera tokodaii [Honda 2017a, Honda 2017b]
- 5.31 s-1 for N-acetyl-D-glucosamine 1-phosphate (G114A mutant, 30°C, pH 8.3); Saccharomyces cerevisiae [Mio 1998]
- 6.21 s-1 for diphosphate (pH 7.5, 80°C); Sulfurisphaera tokodaii [Zhang 2007a, Zhang 2007b]
- 8 s-1 for N-acetyl-D-glucosamine 1-phosphate (purified Tr250 enzyme, pH 7.4); Escherichia coli [Pompeo 2001]
- 8.4 s-1 for UDP-N-acetyl-alpha-D-glucosamine (pH 7.5, 80°C); Sulfurisphaera tokodaii [Zhang 2007a, Zhang 2007b]
- 8.78 s-1 for N-acetyl-D-glucosamine 1-phosphate (T115A mutant, 30°C, pH 8.3); Saccharomyces cerevisiae [Mio 1998]
- 9.97 s-1 for N-acetyl-alpha-D-glucosamine 1-phosphate (wild-type ST0452, pH 7.5, 80°C); Sulfurisphaera tokodaii [Honda 2017b]
- 9.97 s-1 for N-acetyl-alpha-D-glucosamine 1-phosphate (wild-type enzyme, pH 7.5, 80°C); Sulfurisphaera tokodaii [Honda 2017a, Honda 2017b]

kcat/KM:
- 110 mM-1 s-1 for N-acetyl-D-glucosamine 1-phosphate (pH 7.6, 37°C); Arabidopsis thaliana [Yang 2010]
- 112.4 mM-1 s-1 for N-acetyl-alpha-D-glucosamine 1-phosphate (mutant Y97M, pH 7.5, 80°C); Sulfurisphaera tokodaii [Honda 2017b]
- 112.4 mM-1 s-1 for N-acetyl-alpha-D-glucosamine 1-phosphate (mutant enzyme Y97M, pH 7.5, 80°C); Sulfurisphaera tokodaii [Honda 2017a, Honda 2017b]
- 120 mM-1 s-1 for UTP (pH 7.6, 37°C); Arabidopsis thaliana [Yang 2010]
- 140 mM-1 s-1 for UTP (pH 7.6, 37°C); Arabidopsis thaliana [Yang 2010]
- 146.6 mM-1 s-1 for N-acetyl-alpha-D-glucosamine 1-phosphate (wild-type ST0452, pH 7.5, 80°C); Sulfurisphaera tokodaii [Honda 2017b]
- 146.6 mM-1 s-1 for N-acetyl-alpha-D-glucosamine 1-phosphate (wild-type enzyme, pH 7.5, 80°C); Sulfurisphaera tokodaii [Honda 2017a, Honda 2017b]
- 15 mM-1 s-1 for UDP-N-acetyl-D-galactosamine (pH 7.6, 37°C); Arabidopsis thaliana [Yang 2010]
- 15000 mM-1 s-1 for UTP (pH 7.5, 30°C); Mycobacterium tuberculosis [Craggs 2018]
- 160 mM-1 s-1 for N-acetyl-D-glucosamine 1-phosphate (pH 7.6, 37°C); Arabidopsis thaliana [Yang 2010]
- 18 mM-1 s-1 for UDP-N-acetyl-D-galactosamine (pH 7.6, 37°C); Arabidopsis thaliana [Yang 2010]
- 2120 mM-1 s-1 for UTP (pH 7.5, 80°C); Sulfurisphaera tokodaii [Zhang 2007a, Zhang 2007b]
- 220 mM-1 s-1 for UDP-N-acetyl-D-glucosamine (pH 7.6, 37°C); Arabidopsis thaliana [Yang 2010]
- 320 mM-1 s-1 for N-acetyl-alpha-D-glucosamine 1-phosphate (pH 7.5, 80°C); Sulfurisphaera tokodaii [Zhang 2007a, Zhang 2007b]
- 3333 mM-1 s-1 for N-acetyl-alpha-D-glucosamine 1-phosphate (pH 7.5, 30°C); Mycobacterium tuberculosis [Craggs 2018]
- 338.4 mM-1 s-1 for N-acetyl-alpha-D-glucosamine 1-phosphate (mutant Y97N, pH 7.5, 80°C); Sulfurisphaera tokodaii [Honda 2017b]
- 338.4 mM-1 s-1 for N-acetyl-alpha-D-glucosamine 1-phosphate (mutant enzyme Y97N, pH 7.5, 80°C); Sulfurisphaera tokodaii [Honda 2017a, Honda 2017b]
- 380 mM-1 s-1 for diphosphate (pH 7.5, 80°C); Sulfurisphaera tokodaii [Zhang 2007a, Zhang 2007b]
- 460 mM-1 s-1 for UDP-N-acetyl-D-glucosamine (pH 7.6, 37°C); Arabidopsis thaliana [Yang 2010]
- 530 mM-1 s-1 for UDP-N-acetyl-alpha-D-glucosamine (pH 7.5, 80°C); Sulfurisphaera tokodaii [Zhang 2007a, Zhang 2007b]
- 56.9 mM-1 s-1 for N-acetyl-alpha-D-glucosamine 1-phosphate (mutant Y97V, pH 7.5, 80°C); Sulfurisphaera tokodaii [Honda 2017b]
- 56.9 mM-1 s-1 for N-acetyl-alpha-D-glucosamine 1-phosphate (mutant enzyme Y97V, pH 7.5, 80°C); Sulfurisphaera tokodaii [Honda 2017a, Honda 2017b]

Specific activity:
- wild-type and mutant enzymes' Glc-1-P UTase activities, overview; Sulfurisphaera tokodaii [Honda 2017b]
- 0.17 µmol/min/mg (purified enzyme, pH 7.4, 37°C); Ovis aries [Pattabiraman 1961]
- 0.21 µmol/min/mg (mutant G9A/K147A, pH 7.5, 80°C); Sulfurisphaera tokodaii [Honda 2017b]
- 0.21 µmol/min/mg (mutant enzyme G9A/K147A, pH 7.5, 80°C); Sulfurisphaera tokodaii [Honda 2017b]
- 0.43 µmol/min/mg (mutant G9A/T80A, pH 7.5, 80°C); Sulfurisphaera tokodaii [Honda 2017b]
- 0.43 µmol/min/mg (mutant enzyme G9A/T80A, pH 7.5, 80°C); Sulfurisphaera tokodaii [Honda 2017b]
- 0.48 µmol/min/mg (mutant T80A/Y97A, pH 7.5, 80°C); Sulfurisphaera tokodaii [Honda 2017b]
- 0.48 µmol/min/mg (mutant enzyme T80A/Y97A, pH 7.5, 80°C); Sulfurisphaera tokodaii [Honda 2017b]
- 0.6 µmol/min/mg (mutant T80A/Y97F, pH 7.5, 80°C); Sulfurisphaera tokodaii [Honda 2017b]
- 0.6 µmol/min/mg (mutant enzyme T80A/Y97F, pH 7.5, 80°C); Sulfurisphaera tokodaii [Honda 2017b]
- 1.04 µmol/min/mg (mutant G9A/Y97F, pH 7.5, 80°C); Sulfurisphaera tokodaii [Honda 2017b]
- 1.04 µmol/min/mg (mutant enzyme G9A/Y97F, pH 7.5, 80°C); Sulfurisphaera tokodaii [Honda 2017b]
- 1.27 µmol/min/mg (mutant Y97A/K147A, pH 7.5, 80°C); Sulfurisphaera tokodaii [Honda 2017b]
- 1.27 µmol/min/mg (mutant enzyme Y97A/K147A, pH 7.5, 80°C); Sulfurisphaera tokodaii [Honda 2017b]
- 1.36 µmol/min/mg (mutant T80A/K147A, pH 7.5, 80°C); Sulfurisphaera tokodaii [Honda 2017b]
- 1.36 µmol/min/mg (mutant enzyme T80A/K147A, pH 7.5, 80°C); Sulfurisphaera tokodaii [Honda 2017b]
- 10.3 µmol/min/mg (mutant Y97C, pH 7.5, 80°C); Sulfurisphaera tokodaii [Honda 2017b]
- 10.3 µmol/min/mg (mutant enzyme Y97C, pH 7.5, 80°C); Sulfurisphaera tokodaii [Honda 2017b]
- 10.31 µmol/min/mg (mutant Y97P, pH 7.5, 80°C); Sulfurisphaera tokodaii [Honda 2017b]
- 10.31 µmol/min/mg (mutant enzyme Y97P, pH 7.5, 80°C); Sulfurisphaera tokodaii [Honda 2017b]
- 14.9 µmol/min/mg (purified enzyme); Sus scrofa [Szumilo 1996]
- 15.08 µmol/min/mg (wild-type enzyme, pH 7.5, 80°C); Sulfurisphaera tokodaii [Honda 2017b]
- 15.1 µmol/min/mg (purified enzyme, pH 7.5, 30°C); Saccharomyces cerevisiae [Yamamoto 1976]
- 15.1 µmol/min/mg (purified enzyme, pH 8.2, 37°C); Escherichia coli [Mengin-Lecreulx 1994]
- 16.34 µmol/min/mg (pH 7.5, 80°C, substrates: diphosphate + UDP-N-acetyl-alpha-D-glucosamine); Sulfurisphaera tokodaii [Zhang 2005a]
- 18.12 µmol/min/mg (mutant Y97G, pH 7.5, 80°C); Sulfurisphaera tokodaii [Honda 2017b]
- 18.12 µmol/min/mg (mutant enzyme Y97G, pH 7.5, 80°C); Sulfurisphaera tokodaii [Honda 2017b]
- 18.4 µmol/min/mg (mutant Y97F, pH 7.5, 80°C); Sulfurisphaera tokodaii [Honda 2017b]
- 18.4 µmol/min/mg (mutant enzyme Y97F, pH 7.5, 80°C); Sulfurisphaera tokodaii [Honda 2017b]
- 18.68 µmol/min/mg (mutant Y97I, pH 7.5, 80°C); Sulfurisphaera tokodaii [Honda 2017b]
- 18.68 µmol/min/mg (mutant enzyme Y97I, pH 7.5, 80°C); Sulfurisphaera tokodaii [Honda 2017b]
- 19.51 µmol/min/mg (mutant Y97M, pH 7.5, 80°C); Sulfurisphaera tokodaii [Honda 2017b]
- 19.51 µmol/min/mg (mutant enzyme Y97M, pH 7.5, 80°C); Sulfurisphaera tokodaii [Honda 2017b]
- 2 µmol/min/mg (N-acetyl-alpha-D-glucosamine 1-phosphate substrate, pH 7.5, 80°C, recombinant mutant D005 protein); Sulfurisphaera tokodaii [Zhang 2015]
- 2.2 µmol/min/mg (N-acetyl-alpha-D-glucosamine 1-phosphate substrate, pH 7.5, 80°C, recombinant wild-type ST0452 protein); Sulfurisphaera tokodaii [Zhang 2015]
- 2.6 µmol/min/mg (N-acetyl-alpha-D-glucosamine 1-phosphate substrate, pH 7.5, 80°C, recombinant mutant D011 protein); Sulfurisphaera tokodaii [Zhang 2015]
- 2.78 µmol/min/mg (mutant Y97F/K147A, pH 7.5, 80°C); Sulfurisphaera tokodaii [Honda 2017b]
- 2.78 µmol/min/mg (mutant enzyme Y97F/K147A, pH 7.5, 80°C); Sulfurisphaera tokodaii [Honda 2017b]
- 20.37 µmol/min/mg (mutant Y97K, pH 7.5, 80°C); Sulfurisphaera tokodaii [Honda 2017b]
- 20.37 µmol/min/mg (mutant enzyme Y97K, pH 7.5, 80°C); Sulfurisphaera tokodaii [Honda 2017b]
- 20.4 µmol/min/mg (purified enzyme); Escherichia coli [De Luca 1996]
- 21.06 µmol/min/mg (mutant Y97D, pH 7.5, 80°C); Sulfurisphaera tokodaii [Honda 2017b]
- 21.06 µmol/min/mg (mutant enzyme Y97D, pH 7.5, 80°C); Sulfurisphaera tokodaii [Honda 2017b]
- 22.03 µmol/min/mg (mutant Y97L, pH 7.5, 80°C); Sulfurisphaera tokodaii [Honda 2017b]
- 22.03 µmol/min/mg (mutant enzyme Y97L, pH 7.5, 80°C); Sulfurisphaera tokodaii [Honda 2017b]
- 2390 µmol/min/mg (purified enzyme, pH 7.4, 37°C); Staphylococcus aureus [Strominger 1959]
- 27.52 µmol/min/mg (mutant Y97A, pH 7.5, 80°C); Sulfurisphaera tokodaii [Honda 2017b]
- 27.52 µmol/min/mg (mutant enzyme Y97A, pH 7.5, 80°C); Sulfurisphaera tokodaii [Honda 2017b]
- 29.77 µmol/min/mg (mutant Y97S, pH 7.5, 80°C); Sulfurisphaera tokodaii [Honda 2017b]
- 29.77 µmol/min/mg (mutant enzyme Y97R, pH 7.5, 80°C); Sulfurisphaera tokodaii [Honda 2017b]
- 3.4 µmol/min/mg (purified enzyme, 30°C); Giardia intestinalis [Bulik 1998]
- 31.27 µmol/min/mg (mutant Y97T, pH 7.5, 80°C); Sulfurisphaera tokodaii [Honda 2017b]
- 31.27 µmol/min/mg (mutant enzyme Y97S, pH 7.5, 80°C); Sulfurisphaera tokodaii [Honda 2017b]
- 330 µmol/min/mg (purified enzyme, pH 7.4, 37°C); Bos taurus [Strominger 1959]
- 34.6 µmol/min/mg (mutant Y97Q, pH 7.5, 80°C); Sulfurisphaera tokodaii [Honda 2017b]
- 34.6 µmol/min/mg (mutant enzyme Y97Q, pH 7.5, 80°C); Sulfurisphaera tokodaii [Honda 2017b]
- 39.3 µmol/min/mg (purified recombinant enzyme); Giardia intestinalis [Mok 2005a]
- 43.7 µmol/min/mg (mutant Y97H, pH 7.5, 80°C); Sulfurisphaera tokodaii [Honda 2017b]
- 43.7 µmol/min/mg (mutant enzyme Y97H, pH 7.5, 80°C); Sulfurisphaera tokodaii [Honda 2017b]
- 52.56 µmol/min/mg (mutant enzyme Y103V, 37°C, pH 7.5); Escherichia coli [Honda 2017b]
- 53.79 µmol/min/mg (mutant Y97V, pH 7.5, 80°C); Sulfurisphaera tokodaii [Honda 2017b]
- 53.79 µmol/min/mg (mutant enzyme Y97T, pH 7.5, 80°C); Sulfurisphaera tokodaii [Honda 2017b]
- 53.79 µmol/min/mg (mutant enzyme Y97V, pH 7.5, 80°C); Sulfurisphaera tokodaii [Honda 2017b]
- 6.42 µmol/min/mg (pH 7.5, 80°C, substrates: UTP + N-acetyl-alpha-D-glucosamine 1-phosphate); Sulfurisphaera tokodaii [Zhang 2005a]
- 67.11 µmol/min/mg (mutant Y97N, pH 7.5, 80°C); Sulfurisphaera tokodaii [Honda 2017b]
- 67.11 µmol/min/mg (mutant enzyme Y97N, pH 7.5, 80°C); Sulfurisphaera tokodaii [Honda 2017b]
- 7.04 µmol/min/mg (mutant Y97E, pH 7.5, 80°C); Sulfurisphaera tokodaii [Honda 2017b]
- 7.04 µmol/min/mg (mutant enzyme Y97E, pH 7.5, 80°C); Sulfurisphaera tokodaii [Honda 2017b]
- 72 µmol/min/mg (purified recombinant native enzyme, pH 7.5, 37°C); Giardia intestinalis [Mok 2005b]
- 75.63 µmol/min/mg (wild-type enzyme, 37°C, pH 7.5); Escherichia coli [Honda 2017b]
- 8.66 µmol/min/mg (purified enzyme, pH 7.5, 30°C); Neurospora crassa [Yamamoto 1979]
- 93.97 µmol/min/mg (mutant enzyme Y103A, 37°C, pH 7.5); Escherichia coli [Honda 2017b]
- 99.8 µmol/min/mg (mutant enzyme Y103N, 37°C, pH 7.5); Escherichia coli [Honda 2017b]

Function:
- GlmU from Mycobacterium tuberculosis possesses a unique 30-residue extension at the C-terminus; Mycobacterium tuberculosis [Jagtap 2012]
- Tyr at the 97th position of the ST0452 protein plays an important role in catalysis. Reaction scheme of the sugar-1-P UTase, overview; Sulfurisphaera tokodaii [Honda 2017b]
- enzyme structure modeling and structure comparisons, detailed overview. Conformational changes occur in apo- and ligand-bound BmUAPs. Docking and molecular dynamics simulation studies of ligand-bound complexes of BmUAP, determination of binding mode of UTP, GlcNAc-1-P, and UDP-GlcNAc; Bombyx mori [Palaka 2019]
- the EhUAP binding pocket largely appears consistent with other UAPs and is likely to follow the common UAP mechanism; Entamoeba histolytica [Edwards 2015]
- the ST0452 protein contains only two Cys residues, it is unlikely that CysCys bonds contribute to its thermostability; Sulfurisphaera tokodaii [Zhang 2015]
- the Tyr103-Asp105 segment is located at the floor of the uridyltransferase active pocket and is involved in interactions with UTP and GlcNAc-1-P substrates; Escherichia coli [Wang 2015b]
- evolution (UAP isozymes are encoded by two different genes, LmUAP1 and LmUAP2); Locusta migratoria [Liu 2013]
- evolution (although Entamoeba histolytica UAP exhibits the same three-domain global architecture as other UAPs, it appears to lack three alpha-helices at the N-terminus and contains two amino acids in the allosteric pocket that make it appear more like the enzyme from the human host than that from the other parasite Trypanosoma brucei); Entamoeba histolytica [Edwards 2015]
- evolution (comparison of the activities of the ST0452 protein to those of similar enzymes from bacteria show that both the apparent Km and kcat values of the ST0452 GlcNAc-1-P UTase activity are smaller than those of Escherichia coli GlmU (EcGlmU) enzymes indicating that the archaeal ST0452 protein can accept a low concentration of substrate but that its turnover rate is lower than that of the EcGlmU enzyme); Sulfurisphaera tokodaii [Honda 2017b]
- evolution (organization andexpression of the mmy gene in Drosophila species, overview); Drosophila melanogaster [Humphreys 2013]
- evolution (the GlmU proteins encoded by Yersinia pestis and Yersinia pseudotuberculosis are identical in amino acid sequence); Yersinia pseudotuberculosis [Patin 2015]
- evolution (the N-acetylglucosamine-1-phosphate uridyltransferase (GlmU) is a bifunctional enzyme exclusive to prokaryotes, that belongs to the family of sugar nucleotidyltransferases (SNTs)); Mycobacterium tuberculosis [Vithani 2014]
- evolution GlmU belongs to the large family of sugar nucleotidyl transferases, which can be classified into group-I, which employs the two-metal mechanism-B as in GlmU, and group-II that employs a variant one metal mechanism-B, wherein the role of Mg2+ A is substituted by a conserved lysine. Eukaryotic sugar nucleotidyl transferases appear confined to group-II, structure-based sequence comparisons of sugar nucleotidyl transferases; Mycobacterium tuberculosis [Jagtap 2013]
- GlmU forms a biological trimer, and two independent domains in each monomer catalyze two independent reactions in the protein. The enzyme uses a two-metal ion mechanism (mechanism-B). In contrast to well-established two-metal mechanism (mechanism-A) for enzymes acting on nucleic acids, mechanism-B is distinct in the way the two Mg2+ ions (Mg2+A and Mg2+B) are positioned and stabilized. Analysis of the catalytic mechanism for the uridyltransfer reaction in GlmU, role of metal ions in substrate binding, overview; Mycobacterium tuberculosis [Jagtap 2013]
- malfunction (GlmUMtb depletion perturbs cell wall structure and affects the bacterial survival in normoxia, overview); Mycobacterium tuberculosis [Soni 2015]
- malfunction (independently-derived mmy mutants exhibit a variety of highly penetrant phenotypes, ranging from cuticle defects associated with a failure to synthesize chitin to cuticle defects associated with well-characterized Dpp-dependent closure abnormalities (dorsal closure and head involution). In particular, the mmy-associated cuticle defects are identical to those resulting from loss-of-function mutations in raw and anterior-open); Drosophila melanogaster [Humphreys 2013]
- malfunction (knockdown of LdUAP1 reduces chitin contents in whole larvae and integument samples, thins tracheal taenidia, impairs larval-larval molt, larval-pupal ecdysis and adult emergence. Combined knockdown of LdUAP1 and LdUAP2 causes an additive negative effect. Phenotypes, overview); Leptinotarsa decemlineata [Shi 2016]
- malfunction (silencing of LdUAP2 significantly reduces foliage consumption, decreases chitin content in midgut samples, damages PM, and retards larval growth. The resulting larvae have lighter fresh weights, smaller body sizes and depleted fat body. As a result, the development is arrested. Combined knockdown of LdUAP1 and LdUAP2 causes an additive negative effect. Phenotypes, overview); Leptinotarsa decemlineata [Shi 2016]
- malfunction (the inhibition of this enzyme results in the fungal cell death); Moniliophthora perniciosa [Santos Junior 2013]
- malfunction (the lesion mimic spl29 mutant exhibits spotted leaves and rapid leaf senescence from the seedling stage throughout the rest of its life cycle, leaf phenotype of wild-type and spl29 mutant plants, overview. The phenotype of spl29 is controlled by a single recessive nuclear gene, functional complementation with LOC_Os08g10600 in the spl29 mutant. Irreversible degradation of chloroplasts occurs in early senescent leaves of spl29 mutants. The early senescence phenotype involves upregulated expression levels of senescence-associated transcription factors and senescence-associated genes, and downregulated expression levels of photosynthesis-related genes, overview. Reactive oxygen species and malondialdehyde, as well as abscisic acid and jasmonic acid accumulate in the spl29 mutant accompanied by increased superoxide dismutase activity and normal catalase activity); Oryza sativa Japonica Group [Wang 2015a]
- metabolism (N-acetylglucosamine-1-phosphate uridyltransferase is a bifunctional enzyme that catalyzes both acetyltransfer and uridyltransfer reactions in the prokaryotic UDP-GlcNAc biosynthesis pathway); Escherichia coli [Wang 2015b]
- metabolism (pathway and metabolism of UDP-N-acetylglucosamine in prokaryotes and eukaryotes, overview); Escherichia coli [Sharma 2016c]
- metabolism (the bifunctional enzyme is responsible for the final two steps of the synthesis of UDP-N-acetylglucosamine, which is an essential precursor of peptidoglycan); Mycobacterium tuberculosis [Craggs 2018]

References:
[Mengin-Lecreulx 1994] Mengin-Lecreulx, D.; van Heijenoort, J. Copurification of glucosamine-1-phosphate acetyltransferase and N-acetylglucosamine-1-phosphate uridyltransferase activities of Escherichia coli: characterization of the glmU gene product as a bifunctional enzyme catalyzing two subsequent steps in the pathway for UDP-N-acetylglucosamine synthesis (1994), J. Bacteriol., 176, 5788-5795.
[Pompeo 2001] Pompeo, F.; Bourne, Y.; Van Heijenoort, J.; Fassy, F.; Mengin-Lecreulx, D. Dissection of the bifunctional Escherichia coli N-acetylglucosamine-1-phosphate uridyltransferase enzyme into autonomously functional domains and evidence that trimerization is absolutely required for glucosamine-1-phosphate acetyltransferase activity and cell growth (2001), J. Biol. Chem., 276, 3833-3839.
[Pattabiraman 1961] Pattabiraman, T.N.; Bachhawat, B.K. Purification of uridine diphosphoacetylglucosamine pyrophosphorylase from sheep brain (1961), Biochim. Biophys. Acta, 50, 129-134.
[Strominger 1959] Strominger, J.L.; Smith, M.S. Uridine diphosphoacetylglucosamine pyrophosphorylase (1959), J. Biol. Chem., 234, 1822-1827.
[Yamamoto 1976] Yamamoto, K.; Kawai, H.; Moriguchi, M.; Tochikura, T. Purification and charcterization of yeast UDP-N-acetylglucosamine pyrophosphorylase (1976), Agric. Biol. Chem., 40, 2275-2281.
[Yamamoto 1979] Yamamoto, K.; Moriguchi, M.; Kawai, H.; Tochikura, T. Purification and some properties of uridine diphosphate N-acetylglucosamine pyrophosphorylase from Neurospora crassa (1979), Can. J. Microbiol., 25, 1381-1386.
[Szumilo 1996] Szumilo, T.; Zeng, Y.; Pastuszak, I.; Drake, R.; Szumilo, H.; Elbein, A.D. Purification to homogeneity and properties of UDP-GlcNAc (GalNAc) pyrophosphorylase (1996), J. Biol. Chem., 271, 13147-13154.
[De Luca 1996] De Luca, C.; Lansing, M.; Crescenzi, F.; Martini, I.; Shen, G.J.; O'Regan, M.; Wong, C.H. Overexpression, one-step purification and characterization of UDP-glucose dehydrogenase and UDP-N-acetylglucosamine pyrophosphorylase (1996), Bioorg. Med. Chem., 4, 131-141.
[Bulik 1998] Bulik, D.A.; Lindmark, D.G.; Jarroll, E.L. Purification and characterization of UDP-N-acetylglucosamine pyrophosphorylase from encysting Giardia (1998), Mol. Biochem. Parasitol., 95, 135-139.
[Mio 1998] Mio, T.; Yabe, T.; Arisawa, M.; Yamada-Okabe, H. The eukaryotic UDP-N-acetylglucosamine pyrophosphorylases. Gene cloning, protein expression, and catalytic mechanism (1998), J. Biol. Chem., 273, 14392-14397.
[Wang-Gillam 1998] Wang-Gillam, A.; Pastuszak, I.; Elbein, A.D. A 17-amino acid insert changes UDP-N-acetylhexosamine pyrophosphorylase specificity from UDP-GalNAc to UDP-GlcNAc (1998), J. Biol. Chem., 273, 27055-27057.
[Wang-Gillam 2000] Wang-Gillam, A.; Pastuszak, I.; Stewart, M.; Drake, R.R.; Elbein, A.D. Identification and modification of the uridine-binding site of the UDP-GalNAc (GlcNAc) pyrophosphorylase (2000), J. Biol. Chem., 275, 1433-1438.
[Mok 2005a] Mok, M.T.; Tay, E.; Sekyere, E.; Glenn, W.K.; Bagnara, A.S.; Edwards, M.R. Giardia intestinalis: molecular characterization of UDP-N-acetylglucosamine pyrophosphorylase (2005), Gene, 357, 73-82.
[Mok 2005b] Mok, M.T.; Edwards, M.R. Kinetic and physical characterization of the inducible UDP-N-acetylglucosamine pyrophosphorylase from Giardia intestinalis (2005), J. Biol. Chem., 280, 39363-39372.
[Zhang 2005a] Zhang, Z.; Tsujimura, M.; Akutsu, J.; Sasaki, M.; Tajima, H.; Kawarabayasi, Y. Identification of an extremely thermostable enzyme with dual sugar-1-phosphate nucleotidylyltransferase activities from an acidothermophilic archaeon, Sulfolobus tokodaii strain 7 (2005), J. Biol. Chem., 280, 9698-9705.
[Zhou 2011] Zhou, Y.; Xin, Y.; Sha, S.; Ma, Y. Kinetic properties of Mycobacterium tuberculosis bifunctional GlmU (2011), Arch. Microbiol., 193, 751-757.
[Jagtap 2012] Jagtap, P.K.; Soni, V.; Vithani, N.; Jhingan, G.D.; Bais, V.S.; Nandicoori, V.K.; Prakash, B. Substrate bound crystal structures reveal features unique to Mycobacterium tuberculosis N-acetyl-glucosamine-1-phosphate uridyltransferase and a catalytic mechanism for acetyltransfer (2012), J. Biol. Chem., 287, 39524-39537.
[Yang 2010] Yang, T.; Echols, M.; Martin, A.; Bar-Peled, M. Identification and characterization of a strict and a promiscuous N-acetylglucosamine-1-P uridylyltransferase in Arabidopsis (2010), Biochem. J., 430, 275-284.
[Santos Junior 2013] Santos Junior, M.; de Assis, S.; Goes-Neto, A.; Duarte, A.; Alves, R.; Comar, M.; Taranto, A. Structure-based drug design studies of UDP-N-acetylglucosamine pyrophosphosrylase, a key enzyme for the control of witches broom disease (2013), Chem. Cent. J., 7, 48.
[Santos Jr. 2011] Santos Jr., M.; Goncalves, P.; Taranto, A.; Koblitz, M.; Goes-Neto, A.; Pirovani, C.; Cascardo, J.; Da Cruz, S.; Zingali, R.; Pereira, G.; Dias, C.; De Assis, S. Purification, characterization and structural determination of UDP-N-acetylglucosamine pyrophosphorylase produced by Moniliophthora perniciosa (2011), J. Braz. Chem. Soc., 22, 1015-1023.
[Zhang 2007a] Zhang, Z.; Akutsu, J.; Tsujimura, M.; Kawarabayasi, Y. Increasing in archaeal GlcNAc-1-P uridyltransferase activity by targeted mutagenesis while retaining its extreme thermostability (2007), J. Biochem., 141, 553-562.
[Zhang 2015] Zhang, Z.; Shimizu, Y.; Kawarabayasi, Y.; Extremophiles 19, 417-427 (2015) Characterization of the amino acid residues mediating the unique amino-sugar-1-phosphate acetyltransferase activity of the archaeal ST0452 protein
[Vithani 2014] Vithani, N.; Bais, V.; Prakash, B. GlmU (N-acetylglucosamine-1-phosphate uridyltransferase) bound to three magnesium ions and ATP at the active site (2014), Acta Crystallogr. Sect. F, 70, 703-708.
[Patin 2015] Patin, D.; Bayliss, M.; Mengin-Lecreulx, D.; Oyston, P.; Blanot, D. Purification and biochemical characterisation of GlmU from Yersinia pestis (2015), Arch. Microbiol., 197, 371-378.
[Soni 2015] Soni, V.; Upadhayay, S.; Suryadevara, P.; Samla, G.; Singh, A.; Yogeeswari, P.; Sriram, D.; Nandicoori, V.K. Depletion of M. tuberculosis GlmU from infected murine lungs effects the clearance of the pathogen (2015), PLoS Pathog., 11, e1005235.
[Rani 2015] Rani, C.; Mehra, R.; Sharma, R.; Chib, R.; Wazir, P.; Nargotra, A.; Khan, I.A. High-throughput screen identifies small molecule inhibitors targeting acetyltransferase activity of Mycobacterium tuberculosis GlmU (2015), Tuberculosis, 95, 664-677.
[Urbaniak 2013] Urbaniak, M.D.; Collie, I.T.; Fang, W.; Aristotelous, T.; Eskilsson, S.; Raimi, O.G.; Harrison, J.; Navratilova, I.H.; Frearson, J.A.; van Aalten, D.M.; Ferguson, M.A. A novel allosteric inhibitor of the uridine diphosphate N-acetylglucosamine pyrophosphorylase from Trypanosoma brucei (2013), ACS Chem. Biol., 8, 1981-1987.
[Edwards 2015] Edwards, T.; Gardberg, A.; Phan, I.; Zhang, Y.; Staker, B.; Myler, P.; Lorimer, D. Structure of uridine diphosphate N-acetylglucosamine pyrophosphorylase from Entamoeba histolytica (2015), Acta Crystallogr. Sect. F, 71, 560-565.
[Humphreys 2013] Humphreys, G.B.; Jud, M.C.; Monroe, K.M.; Kimball, S.S.; Higley, M.; Shipley, D.; Vrablik, M.C.; Bates, K.L.; Letsou, A. Mummy, A UDP-N-acetylglucosamine pyrophosphorylase, modulates DPP signaling in the embryonic epidermis of Drosophila (2013), Dev. Biol., 381, 434-445.
[Shi 2016] Shi, J.F.; Fu, J.; Mu, L.L.; Guo, W.C.; Li, G.Q. Two Leptinotarsa uridine diphosphate N-acetylglucosamine pyrophosphorylases are specialized for chitin synthesis in larval epidermal cuticle and midgut peritrophic matrix (2016), Insect Biochem. Mol. Biol., 68, 1-12.
[Wang 2015a] Wang, Z.; Wang, Y.; Hong, X.; Hu, D.; Liu, C.; Yang, J.; Li, Y.; Huang, Y.; Feng, Y.; Gong, H.; Li, Y.; Fang, G.; Tang, H.; Li, Y. Functional inactivation of UDP-N-acetylglucosamine pyrophosphorylase 1 (UAP1) induces early leaf senescence and defence responses in rice (2015), J. Exp. Bot., 66, 973-987.
[Liu 2013] Liu, X.; Li, F.; Li, D.; Ma, E.; Zhang, W.; Zhu, K.Y.; Zhang, J. Molecular and functional analysis of UDP-N-acetylglucosamine pyrophosphorylases from the migratory locust, Locusta migratoria (2013), PLoS ONE, 8, e71970.
[Wang 2015b] Wang, S.; Fu, X.; Liu, Y.; Liu, X.W.; Wang, L.; Fang, J.; Wang, P.G. Probing the roles of conserved residues in uridyltransferase domain ofEscherichia coli K12 GlmU by site-directed mutagenesis (2015), Carbohydr. Res., 413, 70-74.
[Jagtap 2013] Jagtap, P.K.; Verma, S.K.; Vithani, N.; Bais, V.S.; Prakash, B. Crystal structures identify an atypical two-metal-ion mechanism for uridyltransfer in GlmU: its significance to sugar nucleotidyl transferases (2013), J. Mol. Biol., 425, 1745-1759.
[Tran 2013] Tran, A.T.; Wen, D.; West, N.P.; Baker, E.N.; Britton, W.J.; Payne, R.J. Inhibition studies on Mycobacterium tuberculosis N-acetylglucosamine-1-phosphate uridyltransferase (GlmU) (2013), Org. Biomol. Chem., 11, 8113-8126.
[Honda 2017a] Honda, Y.; Zang, Q.; Shimizu, Y.; Dadashipour, M.; Zhang, Z.; Kawarabayasi, Y. Increasing the thermostable sugar-1-phosphate nucleotidylyltransferase activities of the archaeal ST0452 protein through site saturation mutagenesis of the 97th amino acid position (2017), Appl. Environ. Microbiol., 83, e02291 .
[Zhang 2007b] Zhang, Z.; Akutsu, J.; Tsujimura, M.; Kawarabayasi, Y. Increasing in archaeal GlcNAc-1-P uridyltransferase activity by targeted mutagenesis while retaining its extreme thermostability (2007), J. Biochem., 141, 553-562 .
[Honda 2017b] Honda, Y.; Zang, Q.; Shimizu, Y.; Dadashipour, M.; Zhang, Z.; Kawarabayasi, Y. Increasing the thermostable sugar-1-phosphate nucleotidylyltransferase activities of the archaeal ST0452 protein through site saturation mutagenesis of the 97th amino acid position (2017), Appl. Environ. Microbiol., 83, e02291-16 .
[Craggs 2018] Craggs, P.D.; Mouilleron, S.; Rejzek, M.; de Chiara, C.; Young, R.J.; Field, R.A.; Argyrou, A.; de Carvalho, L.P.S. The Mechanism of acetyl transfer catalyzed by Mycobacterium tuberculosis GlmU (2018), Biochemistry, 57, 3387-3401 .
[Palaka 2019] Palaka, B.K.; Velmurugan Ilavarasi, A.; Sapam, T.D.; Kotapati, K.V.; Nallala, V.S.; Khan, M.B.; Ampasala, D.R. Molecular cloning, gene expression analysis, and in silico characterization of UDP-N-acetylglucosamine pyrophosphorylase from Bombyx mori (2019), Biotechnol. Appl. Biochem., 66, 880-899 .
[Sharma 2016c] Sharma, R.; Lambu, M.R.; Jamwal, U.; Rani, C.; Chib, R.; Wazir, P.; Mukherjee, D.; Chaubey, A.; Khan, I.A. Escherichia coli N-acetylglucosamine-1-phosphate-uridyltransferase/glucosamine-1-phosphate-acetyltransferase (GlmU) inhibitory activity of terreic acid isolated from Aspergillus terreus (2016), J. Biomol. Screen., 21, 342-353 .